MNXR206960: reaction in the MetaNetX namespace

Reaction: tetradecanoyl-CoA (MNXM1104283) + acyl carrier protein (MNXM1563620) = Myristoyl-ACP (n-C14:0ACP) (MNXM1564030) + CoA (MNXM727276)
Not balanced or not checked.
Compounds:
- tetradecanoyl-CoA (MNXM1104283; chebi:57385), C35H58N7O17P3S, charge -4, SMILES CCCCCCCCCCCCCC(=O)SCCNC(=O)CCNC(=O)[C@H](O)C(C)(C)COP(=O)([O-])OP(=O)([O-])OC[C@H]1O[C@@H](N2C=NC3=C2N=CN=C3N)[C@H](O)[C@@H]1OP(=O)([O-])[O-]
- acyl carrier protein (MNXM1563620; vmhM:ACP), H4S*, charge 0, SMILES [H]S[*]([H])([H])[H]
- Myristoyl-ACP (n-C14:0ACP) (MNXM1564030; vmhM:myrsACP), C14H27OS*, charge 0, SMILES [*]SC(=O)CCCCCCCCCCCCC
- CoA (MNXM727276; chebi:57287), C21H32N7O16P3S, charge -4, SMILES CC(C)(COP(=O)([O-])OP(=O)([O-])OC[C@H]1O[C@@H](N2C=NC3=C2N=CN=C3N)[C@H](O)[C@@H]1OP(=O)([O-])[O-])[C@@H](O)C(=O)NCCC(=O)NCCS

The same reaction in each source database:
- VMH TDCOATA: Coenzyme A + Myristoyl-ACP (n-C14:0ACP) => acyl carrier protein + Tetradecanoyl-CoA (n-C14:0CoA)
